Candidate Homo sapiens genes, from OCR of the figure and alias matching: FOXO1, NFKBIZ, SIX2, PLA2G6, SMAD7, THBS1, AKAP12, ARHGEF2, SERPING1, CNNM4, NEDD9, ITPKB, RPL13, NEDD4L

Caption: Core analyses network predictions for HBoV-infected CuFi-8 cells. This analysis shows that the 54 HBoV-specific genes are involved in apoptosis, necrosis and (re-)organization of the extracellular matrix. (a) Interaction of the different genes with phosphorylation processes (1), apoptosis (2), cell death in general (3) and of pancreatic cancer cells (4) and tumor cell lines (5) in particular, as well as necrosis (6). (b) Influence of the HBoV-specific genes on the organization of connective tissues, including growth (1), proliferation (2) amongst others of fibroblasts (3), and the quantity of cells (4). (c) Prediction legend. Orange indicates an upregulation, and blue represents a downregulation of the respective pathway. Grey indicates that no pathway alterations based on single transcripts could be predicted. Brighter color indicates a weaker alteration, whereas darker color indicates a strong regulation.
Paper: Human Bocavirus Infection of Permanent Cells Differentiated to Air-Liquid Interface Cultures Activates Transcription of Pathways Involved in Tumorigenesis. Verena Schildgen, et al. Cancers (Basel). 2018 Nov;10(11):410. PMC6267225, Figure 2
Pathway figure: Core analyses network predictions for HBoV-infected CuFi-8 cells
